# Vinepidine sulfate (USAN)
KEGG drug D06305

[Properties]
- Formula: C46H56N4O9. H2SO4
- Exact mass: 906.3721
- Mol weight: 907.04

[Efficacy]
- Antineoplastic, Tubulin polymerization inhibitor

[Pathways of the targets]
- Gap junction (hsa04540)

[Interactions]
- Drug interaction

[Class]
- Antineoplastic
- DG01965  Vinca alkaloid antineoplastic

[Classification]
- Drug groups > Antineoplastic > DG01965  Vinca alkaloid antineoplastic
- Target-based classification of drugs > Not elsewhere classified > Cellular process > Cytoskeleton > TUBB

[Comment]
- Vinca alkaloid
- Vincristine derivarive

[Cross-references]
- CAS: 83200-11-7
- PubChem: 47207962
- LigandBox: D06305
